anos1a (ZFIN:ZDB-GENE-000201-9)
GO-CAM causal activity model. Organism: Danio rerio.

Annotated activities:
- anos1a acts causally upstream of or within posterior lateral line neuromast primordium migration [mutant phenotype: PMID 18585376]
- anos1a acts causally upstream of or within dopaminergic neuron differentiation [mutant phenotype: PMID 19464344]
- anos1a acts causally upstream of or within posterior lateral line neuromast deposition [mutant phenotype: PMID 30122631]
- anos1a acts causally upstream of or within fasciculation of sensory neuron axon [mutant phenotype: PMID 19464344]
- anos1a acts causally upstream of or within axon guidance [mutant phenotype: PMID 19464344]
- anos1a acts causally upstream of or within olfactory bulb development [mutant phenotype: PMID 19464344]
- anos1a acts causally upstream of or within GABAergic neuron differentiation [mutant phenotype: PMID 19464344]